EC 5.1.99.5: hydantoin racemase (BRENDA)

Protein:
- Pseudomonas sp., Pseudomonas sp. NS671, Microbacterium liquefaciens, Microbacterium liquefaciens AJ3912, Sinorhizobium meliloti, Sinorhizobium meliloti CECT 4114, Agrobacterium tumefaciens, Agrobacterium tumefaciens C58 / ATCC 33970, Microbacterium liquefaciens AJ 3912 [Ishikawa 1997, Nozaki 2005, Martinez-Rodriguez 2008, Martinez-Rodriguez 2004a, Las Heras-Vazquez 2003, Martinez-Rodriguez 2004b, Suzuki 2005, Martinez-Rodriguez 2002, Martinez-Rodriguez 2006]
- strain DSM 3747; Arthrobacter sp. [Pietzsch 1992]
- hyuE (Q00924); Pseudomonas sp., Pseudomonas sp. NS671 [Watabe 1992]

Reaction and mechanism:
- D-5-monosubstituted hydantoin = L-5-monosubstituted hydantoin (keto-enol automerism of 5-monosubstituted hydantoins is responsible for racemization); Arthrobacter sp. [Pietzsch 1992]
- D-5-monosubstituted hydantoin = L-5-monosubstituted hydantoin (two-base mechanism for the racemization of 5-monosubstituted hydantoins); Sinorhizobium meliloti [Martinez-Rodriguez 2006]

Substrates and products:
- no substrate: DL-5-isopropylhydantoin; Pseudomonas sp., Pseudomonas sp. NS671 [Watabe 1992]
- preference for hydantoins with short rather than long aliphatic side chains or hydantoins with aromatic rings; Agrobacterium tumefaciens, Agrobacterium tumefaciens C58 / ATCC 33970 [Las Heras-Vazquez 2003, Martinez-Rodriguez 2004b]
- (5S)-5-(1H-indol-2-ylmethyl)-3-methylimidazolidine-2,4-dione <=> (5R)-5-(1H-indol-2-ylmethyl)-3-methylimidazolidine-2,4-dione (20.2% of the activity with (5S)-5-(1H-indol-2-ylmethyl)imidazolidine-2,4-dione); Arthrobacter sp. [Pietzsch 1992]
- (5S)-5-(1H-indol-2-ylmethyl)imidazolidine-2,4-dione <=> (5R)-5-(1H-indol-2-ylmethyl)imidazolidine-2,4-dione; Arthrobacter sp. [Pietzsch 1992]
- (5S)-5-(2-methylpropyl)imidazolidine-2,4-dione <=> (5S)-5-(2-methylpropyl)imidazolidine-2,4-dione (9.8% of the activity with (5S)-5-(1H-indol-2-ylmethyl)imidazolidine-2,4-dione); Arthrobacter sp. [Pietzsch 1992]
- (5S)-5-(4-hydroxybenzyl)imidazolidine-2,4-dione <=> (5R)-5-(4-hydroxybenzyl)imidazolidine-2,4-dione (76.7% of the activity with (5S)-5-(1H-indol-2-ylmethyl)imidazolidine-2,4-dione); Arthrobacter sp. [Pietzsch 1992]
- (5S)-5-[2-(methylsulfanyl)ethyl]imidazolidine-2,4-dione <=> (5R)-5-[2-(methylsulfanyl)ethyl]imidazolidine-2,4-dione (20.4% of the activity with (5S)-5-(1H-indol-2-ylmethyl)imidazolidine-2,4-dione); Arthrobacter sp. [Pietzsch 1992]
- (5S)-5-benzylimidazolidine-2,4-dione <=> (5R)-5-benzylimidazolidine-2,4-dione (62.7% of the activity with (5S)-5-(1H-indol-2-ylmethyl)imidazolidine-2,4-dione); Arthrobacter sp. [Pietzsch 1992]
- D-5-isobutylhydantoin <=> L-5-isobutylhydantoin (complete racemization); Pseudomonas sp., Pseudomonas sp. NS671 [Watabe 1992]
- D-5-methylhydantoin <=> L-5-methylhydantoin (complete racemization); Pseudomonas sp., Pseudomonas sp. NS671 [Watabe 1992]
- D-benzylhydantoin <=> L-benzylhydantoin; Sinorhizobium meliloti, Sinorhizobium meliloti CECT 4114 [Martinez-Rodriguez 2004a]
- D-benzylhydantoin <=> R-benzylhydantoin (final molecular ratio between the isomers is 1:1. Initial specific acitivity with D-benzylhydantoin is 79 U/mg, with L-benzymhydantoin is 100 U/mg); Microbacterium liquefaciens, Microbacterium liquefaciens AJ 3912 [Suzuki 2005]
- D-isobutylhydantoin <=> L-isobutylhydantoin; Sinorhizobium meliloti, Sinorhizobium meliloti CECT 4114 [Martinez-Rodriguez 2004a]
- L-5-(2-methylthioethyl)hydantoin <=> D-5-(2-methylthioethyl)hydantoin (complete racemization); Pseudomonas sp., Pseudomonas sp. NS671 [Watabe 1992]
- L-5-methylhydantoin <=> D-5-methylhydantoin (about 50% racemization); Pseudomonas sp., Pseudomonas sp. NS671 [Watabe 1992]
- L-5-methylthioethylhydantoin <=> D-5-methylthioethylhydantoin; Agrobacterium tumefaciens, Agrobacterium tumefaciens C58 / ATCC 33970, Sinorhizobium meliloti [Las Heras-Vazquez 2003, Martinez-Rodriguez 2004b, Martinez-Rodriguez 2006]
- L-benzylhydantoin <=> D-benzylhydantoin; Sinorhizobium meliloti, Sinorhizobium meliloti CECT 4114 [Martinez-Rodriguez 2004a]
- L-benzylhydantoin <=> D-benzylhydantoin (final molecular ratio between the isomers is 1:1. Initial specific acitivity with D-benzylhydantoin is 79 U/mg, with L-benzymhydantoin is 100 U/mg); Microbacterium liquefaciens, Microbacterium liquefaciens AJ 3912 [Suzuki 2005]
- L-benzylhydantoin <=> D-benzylhydantoin (slow racemization); Agrobacterium tumefaciens, Agrobacterium tumefaciens C58 / ATCC 33970 [Las Heras-Vazquez 2003, Martinez-Rodriguez 2004b]
- L-ethylhydantoin <=> D-ethylhydantoin; Sinorhizobium meliloti, Sinorhizobium meliloti CECT 4114, Agrobacterium tumefaciens, Agrobacterium tumefaciens C58 / ATCC 33970 [Martinez-Rodriguez 2004a, Las Heras-Vazquez 2003, Martinez-Rodriguez 2004b, Martinez-Rodriguez 2006]
- L-isobutylhydantoin <=> D-isobutylhydantoin; Sinorhizobium meliloti, Sinorhizobium meliloti CECT 4114, Agrobacterium tumefaciens, Agrobacterium tumefaciens C58 / ATCC 33970 [Martinez-Rodriguez 2004a, Las Heras-Vazquez 2003, Martinez-Rodriguez 2004b]
- L-isopropylhydantoin <=> D-isopropylhydantoin; Sinorhizobium meliloti [Martinez-Rodriguez 2006]

Metals and ions:
- Co2+ (slight stimulation); Pseudomonas sp. [Watabe 1992]
- Mn2+ (slight stimulation); Pseudomonas sp. [Watabe 1992]

Activators (+):
- cysteine (slight stimulation); Arthrobacter sp. [Pietzsch 1992]
- dithiothreitol (up to 50% stimulation); Arthrobacter sp. [Pietzsch 1992]
- EDTA (slight stimulation); Arthrobacter sp. [Pietzsch 1992]
- Sodium dodecyl sulfate (slight stimulation); Arthrobacter sp. [Pietzsch 1992]

Inhibitors (-):
- not inhibitory: EDTA, Mn2+, dithiothreitol; Agrobacterium tumefaciens [Las Heras-Vazquez 2003]
- not inhibitory: EDTA, dithiothreitol; Agrobacterium tumefaciens [Martinez-Rodriguez 2004b]
- Co2+ (slight inhibition); Agrobacterium tumefaciens [Las Heras-Vazquez 2003]
- Cu2+; Microbacterium liquefaciens [Suzuki 2005]
- Cu2+ (80% loss of activity); Arthrobacter sp. [Pietzsch 1992]
- Cu2+ (strong inhibition); Agrobacterium tumefaciens, Pseudomonas sp. [Las Heras-Vazquez 2003, Martinez-Rodriguez 2004b, Watabe 1992]
- DL-5-isopropylhydantoin (complete inhibition, pre-incubation with DL-5-(2-methylthioethyl)hydantoin protects); Pseudomonas sp. [Watabe 1992]
- Hg2+ (complete loss of activity); Arthrobacter sp. [Pietzsch 1992]
- Hg2+ (strong inhibition); Agrobacterium tumefaciens [Las Heras-Vazquez 2003, Martinez-Rodriguez 2004b]
- iodoacetamide; Microbacterium liquefaciens [Suzuki 2005]
- iodoacetamide (complete loss of activity); Arthrobacter sp. [Pietzsch 1992]
- N-ethylmaleimide; Microbacterium liquefaciens [Suzuki 2005]
- Ni2+ (slight inhibition); Agrobacterium tumefaciens [Las Heras-Vazquez 2003]
- p-mercuribenzoate (complete loss of activity); Arthrobacter sp. [Pietzsch 1992]
- Zn2+ (strong inhibition); Pseudomonas sp. [Watabe 1992]

KM:
- 1.23 mM for L-isobutylhydantoin (pH 7.5, 40°C); Agrobacterium tumefaciens [Las Heras-Vazquez 2003]
- 10.9 mM for L-5-methylthioethylhydantoin (pH 7.5, 40°C); Agrobacterium tumefaciens [Martinez-Rodriguez 2004b]
- 12.54 mM for D-ethylhydantoin (pH 7.5, 40°C); Agrobacterium tumefaciens [Martinez-Rodriguez 2004b]
- 13.89 mM for D-benzylhydantoin (pH 8.5); Sinorhizobium meliloti [Martinez-Rodriguez 2004a]
- 17.32 mM for L-ethylhydantoin (pH 8.5); Sinorhizobium meliloti [Martinez-Rodriguez 2004a]
- 18.4 mM for L-benzylhydantoin (pH 7.5, 40°C); Agrobacterium tumefaciens [Martinez-Rodriguez 2004b]
- 19.42 mM for L-ethylhydantoin (pH 7.5, 40°C); Agrobacterium tumefaciens [Martinez-Rodriguez 2004b]
- 20.8 mM for D-benzylhydantoin (pH 7.5, 40°C); Agrobacterium tumefaciens [Martinez-Rodriguez 2004b]
- 29.8 mM for D-5-(2-methylthioethyl)hydantoin (pH 7.5, 30°C); Pseudomonas sp. [Watabe 1992]
- 3.02 mM for L-isobutylhydantoin (pH 7.5, 40°C); Agrobacterium tumefaciens [Martinez-Rodriguez 2004b]
- 3.76 mM for D-isobutylhydantoin (pH 8.5); Sinorhizobium meliloti [Martinez-Rodriguez 2004a]
- 4.26 mM for D-ethylhydantoin (pH 7.5, 40°C); Agrobacterium tumefaciens [Las Heras-Vazquez 2003]
- 4.45 mM for L-ethylhydantoin (pH 7.5, 40°C); Agrobacterium tumefaciens [Las Heras-Vazquez 2003]
- 4.47 mM for D-5-methylthioethylhydantoin (pH 7.5, 40°C); Agrobacterium tumefaciens [Las Heras-Vazquez 2003]
- 4.58 mM for D-isobutylhydantoin (pH 7.5, 40°C); Agrobacterium tumefaciens [Las Heras-Vazquez 2003]
- 4.71 mM for D-benzylhydantoin (pH 7.5, 40°C); Agrobacterium tumefaciens [Las Heras-Vazquez 2003]
- 5.41 mM for L-5-methylthioethylhydantoin (pH 7.5, 40°C); Agrobacterium tumefaciens [Las Heras-Vazquez 2003]
- 5.56 mM for L-benzylhydantoin (pH 7.5, 40°C); Agrobacterium tumefaciens [Las Heras-Vazquez 2003]
- 6.3 mM for D-5-methylthioethylhydantoin (pH 7.5, 40°C); Agrobacterium tumefaciens [Martinez-Rodriguez 2004b]
- 6.41 mM for L-isobutylhydantoin (pH 8.5); Sinorhizobium meliloti [Martinez-Rodriguez 2004a]
- 6.79 mM for D-isobutylhydantoin (pH 7.5, 40°C); Agrobacterium tumefaciens [Martinez-Rodriguez 2004b]
- 79.7 mM for L-5-(2-methylthioethyl)hydantoin (pH 7.5, 30°C); Pseudomonas sp. [Watabe 1992]
- 8.3 mM for L-benzylhydantoin (pH 8.5); Sinorhizobium meliloti [Martinez-Rodriguez 2004a]

kcat:
- 0.18 s-1 for L-benzylhydantoin (pH 7.5, 40°C); Agrobacterium tumefaciens [Martinez-Rodriguez 2004b]
- 0.46 s-1 for D-benzylhydantoin (pH 7.5, 40°C); Agrobacterium tumefaciens [Martinez-Rodriguez 2004b]
- 0.48 s-1 for L-isobutylhydantoin (pH 7.5, 40°C); Agrobacterium tumefaciens [Martinez-Rodriguez 2004b]
- 0.5 s-1 for D-5-methylthioethylhydantoin (pH 7.5, 40°C); Agrobacterium tumefaciens [Martinez-Rodriguez 2004b]
- 0.78 s-1 for L-5-methylthioethylhydantoin (pH 7.5, 40°C); Agrobacterium tumefaciens [Martinez-Rodriguez 2004b]
- 0.83 s-1 for D-isobutylhydantoin (pH 7.5, 40°C); Agrobacterium tumefaciens [Martinez-Rodriguez 2004b]
- 1.8 s-1 for D-ethylhydantoin (pH 7.5, 40°C); Agrobacterium tumefaciens [Martinez-Rodriguez 2004b]
- 1.81 s-1 for L-ethylhydantoin (pH 7.5, 40°C); Agrobacterium tumefaciens [Martinez-Rodriguez 2004b]
- 1.94 s-1 for L-benzylhydantoin (pH 8.5); Sinorhizobium meliloti [Martinez-Rodriguez 2004a]
- 2.12 s-1 for L-isobutylhydantoin (pH 8.5); Sinorhizobium meliloti [Martinez-Rodriguez 2004a]
- 2.29 s-1 for D-benzylhydantoin (pH 8.5); Sinorhizobium meliloti [Martinez-Rodriguez 2004a]
- 3.24 s-1 for D-isobutylhydantoin (pH 8.5); Sinorhizobium meliloti [Martinez-Rodriguez 2004a]
- 6.42 s-1 for L-ethylhydantoin (pH 8.5); Sinorhizobium meliloti [Martinez-Rodriguez 2004a]

Specific activity:
- 100 µmol/min/mg (pH 8.0, 37°C, substrate L-benzylhydantoin); Microbacterium liquefaciens [Suzuki 2005]
- 20.8 µmol/min/mg (pH 7.5, 30°C); Pseudomonas sp. [Watabe 1992]
- 79 µmol/min/mg (pH 8.0, 37°C, substrate D-benzylhydantoin); Microbacterium liquefaciens [Suzuki 2005]

Variants:
- C181A (no residual activity. The secondary and the tertiary structure of the mutant is not significantly affected. Residue Cys181 is responsible for L-isomer recognition and racemization. Binding thermodynamic parameters of different substrates, thermodynamic parameters of the guanidinium hydrochloride-induced denaturation); Sinorhizobium meliloti [Martinez-Rodriguez 2006]
- C76A (active site mutant, crystallization data); Sinorhizobium meliloti [Martinez-Rodriguez 2008]
- C76A (no residual activity. The secondary and the tertiary structure of the mutant is not significantly affected. Residue Cys76 is responsible for recognition and proton retrieval of D-isomers. Binding thermodynamic parameters of different substrates, thermodynamic parameters of the guanidinium hydrochloride-induced denaturation); Sinorhizobium meliloti [Martinez-Rodriguez 2006]

Subunits:
- x * 25412, calculated; Agrobacterium tumefaciens [Martinez-Rodriguez 2002]
- hexamer (x * 32000, SDS-PAGE); Pseudomonas sp. [Watabe 1992]
- tetramer (4 * 21000, SDS-PAGE); Arthrobacter sp. [Pietzsch 1992]
- tetramer (4 * 27000, SDS-PAGE); Agrobacterium tumefaciens, Microbacterium liquefaciens [Martinez-Rodriguez 2004b, Suzuki 2005]
- tetramer (4 * 31000, SDS-PAGE); Sinorhizobium meliloti [Martinez-Rodriguez 2004a]
- tetramer (4 * 32000, SDS-PAGE); Agrobacterium tumefaciens [Las Heras-Vazquez 2003]

Molecular weight:
- 100000 Da (gel filtration); Sinorhizobium meliloti, Agrobacterium tumefaciens [Martinez-Rodriguez 2004a, Las Heras-Vazquez 2003, Martinez-Rodriguez 2004b]
- 117000 Da (gel filtration); Microbacterium liquefaciens [Suzuki 2005]
- 190000 Da (gel filtration); Pseudomonas sp. [Watabe 1992]
- 21000 Da (4 * 21000, SDS-PAGE); Arthrobacter sp. [Pietzsch 1992]
- 25412 Da (x * 25412, calculated); Agrobacterium tumefaciens [Martinez-Rodriguez 2002]
- 27000 Da (4 * 27000, SDS-PAGE); Agrobacterium tumefaciens, Microbacterium liquefaciens [Martinez-Rodriguez 2004b, Suzuki 2005]
- 31000 Da (4 * 31000, SDS-PAGE); Sinorhizobium meliloti [Martinez-Rodriguez 2004a]
- 32000 Da (4 * 32000, SDS-PAGE); Agrobacterium tumefaciens [Las Heras-Vazquez 2003]
- 32000 Da (x * 32000, SDS-PAGE); Pseudomonas sp. [Watabe 1992]
- 84000 Da (gel filtration); Arthrobacter sp. [Pietzsch 1992]

pH optimum:
- 7.5; Agrobacterium tumefaciens [Las Heras-Vazquez 2003]
- 8.2; Microbacterium liquefaciens [Suzuki 2005]
- 8.5; Arthrobacter sp., Sinorhizobium meliloti [Pietzsch 1992, Martinez-Rodriguez 2004a]
- 9.5; Pseudomonas sp. [Watabe 1992]

pH range:
- 11 (95% of maximum activity); Pseudomonas sp. [Watabe 1992]
- 7.5; Agrobacterium tumefaciens [Martinez-Rodriguez 2004b]

Temperature optimum:
- 37 °C; Arthrobacter sp. [Pietzsch 1992]
- 40 °C; Sinorhizobium meliloti [Martinez-Rodriguez 2004a]
- 45 °C; Pseudomonas sp. [Watabe 1992]
- 55 °C; Agrobacterium tumefaciens, Microbacterium liquefaciens [Las Heras-Vazquez 2003, Martinez-Rodriguez 2004b, Suzuki 2005]

pI:
- 4.5 (isoelectric focusing); Arthrobacter sp. [Pietzsch 1992]

pH stability:
- 6-9; Microbacterium liquefaciens [Suzuki 2005]

Thermal stability:
- 37 °C (stable at temperatures below); Microbacterium liquefaciens [Suzuki 2005]
- 45 °C (in presence of substrate, stable); Pseudomonas sp. [Watabe 1992]

Stability:
- enzyme is active after 10 freeze-thawing cycles; Agrobacterium tumefaciens [Las Heras-Vazquez 2003]
- the enzyme remains active after 10 freeze-thawing cycles; Sinorhizobium meliloti [Martinez-Rodriguez 2004a]

Storage:
- -20°C, 0.1 M Tris, 20% glycerol, pH 8.5, stable for at least 3 months; Sinorhizobium meliloti [Martinez-Rodriguez 2004a]
- -20°C, pH 8.0, 20% glycerol, stable for at least 6 months; Agrobacterium tumefaciens [Las Heras-Vazquez 2003]
- 4°C, 0.1 M Tris, pH 8.5, stable for 10 weeks; Sinorhizobium meliloti [Martinez-Rodriguez 2004a]
- 4°C, ammonium sulfate at 90% saturation, stable for 6 months; Pseudomonas sp. [Watabe 1992]
- 4°C, pH 8.0, stable for 8 weeks; Agrobacterium tumefaciens [Las Heras-Vazquez 2003]

Crystal structure:
- active-site mutant C76A, in presence and absence of substrate D,L-5-isopropyl hydantoin, diffraction to 2.17 and 1.85 A, respectively. both crystals belong to space group R3; Sinorhizobium meliloti [Martinez-Rodriguez 2008]

Cloning:
- concomitant expression of D-hydantoinase, D-carbamoylase, and hydantoin recemase in Escherichia coli; Agrobacterium tumefaciens [Martinez-Rodriguez 2002]
- expression in Escherichia coli; Sinorhizobium meliloti, Agrobacterium tumefaciens, Pseudomonas sp. [Martinez-Rodriguez 2004a, Las Heras-Vazquez 2003, Martinez-Rodriguez 2004b, Watabe 1992]
- expression in Escherichia coli, together with D-specific hydantoinase, and N-carbamoyl-D-amino acid amidohydrolase; Microbacterium liquefaciens [Nozaki 2005]
- expression with His-tag; Sinorhizobium meliloti [Martinez-Rodriguez 2008]

Purification:
- recombinant protein; Agrobacterium tumefaciens [Las Heras-Vazquez 2003, Martinez-Rodriguez 2004b]

Renaturation:
- thermodynamic parameters of the guanidinium hydrochloride-induced denaturation of wild-type and mutants C76A, C181A; Sinorhizobium meliloti [Martinez-Rodriguez 2006]

Application:
- synthesis (enzymatic production of D-amino acids via a combination of hydantoin hydrolysis and hydantoin racemization. The D-forms of amino acids D-phenylalanine, D-tyrosine, D-tryptophan, O-benzyl-D-serine, D-valine, D-norvaline, D-leucine and D-norleucine can efficiently be converted from the corresponding DL-5-monosubtituted hydantoin compounds); Microbacterium liquefaciens [Nozaki 2005]
- synthesis (reaction system for the production of D-amino acids from D,L-5-monosubstituted hydantoins based on recombinant Escherichia coli whole cell biocatalysts containing separately expressed D-hydantoinase, D-carbamoylase, and hydantoin recemase. The system shows high substrate specificity and is effective toward both aliphatic and aromatic D,L-5-monosubstituted hydantoins. At pH 8 and 50°C, 100% conversion of D,L-5-(2-methylthioethyl)-hydantoin (15 mM) into D-methionine is obtained in 30 min); Agrobacterium tumefaciens [Martinez-Rodriguez 2002]
- synthesis (stereospecific production of L-amino acids from the corresponding DL-5-substituted hydantoins. DL-5-substituted hydantoins are converted exclusively to the L-forms of the corresponding N-carbamyl-amino acids by hydantoinase in combination with hydantoin racemase. The N-carbamyl-l-amino acids are then converted to L-amino acids by N-carbamyl-L-amino acid amidohydrolase); Pseudomonas sp. [Ishikawa 1997]

References:
[Ishikawa 1997] Ishikawa, T.; Watabe, K.; Mukohara, Y.; Nakamura, H. Mechanism of stereospecific conversion of DL-5-substituted hydantoins to the corresponding L-amino acids by Pseudomonas sp. strain NS671 (1997), Biosci. Biotechnol. Biochem., 61, 185-187.
[Nozaki 2005] Nozaki, H.; Takenaka, Y.; Kira, I.; Watanabe, K.; Yokozeki, K. D-Amino acid production by E. coli co-expressed three genes encoding hydantoin racemase, D-hydantoinase and N-carbamoyl-D-amino acid amidohydrolase (2005), J. Mol. Catal. B, 32, 213-218.
[Martinez-Rodriguez 2008] Martinez-Rodriguez, S.; Gonzalez-Ramirez, L.A.; Clemente-Jimenez, J.M.; Rodriguez-Vico, F.; Las Heras-Vazquez, F.J.; Gavira, J.A.; Garcia-Ruiz, J.M. Crystallization and preliminary crystallographic studies of an active-site mutant hydantoin racemase from Sinorhizobium meliloti CECT 4114 (2008), Acta Crystallogr. Sect. F, F64, 50-53.
[Pietzsch 1992] Pietzsch, M.; Syldatk, C.; Wagner, F. A new racemase for 5-monosubstituted hydantoins (1992), Ann. N. Y. Acad. Sci., 672, 478-483.
[Martinez-Rodriguez 2004a] Martinez-Rodriguez, S.; Las Heras-Vazquez, F.J.; Mingorance-Cazorla, L.; Clemente-Jimenez, J.M.; Rodriguez-Vico, F. Molecular cloning, purification, and biochemical characterization of hydantoin racemase from the legume symbiont Sinorhizobium meliloti CECT 4114 (2004), Appl. Environ. Microbiol., 70, 625-630.
[Las Heras-Vazquez 2003] Las Heras-Vazquez, F.J.; Martinez-Rodriguez, S.; Mingorance-Cazorla, L.; Clemente-Jimenez, J.M.; Rodriguez-Vico, F. Overexpression and characterization of hydantoin racemase from Agrobacterium tumefaciens C58 (2003), Biochem. Biophys. Res. Commun., 303, 541-547.
[Martinez-Rodriguez 2004b] Martinez-Rodriguez, S.; Las Heras-Vazquez, F.J.; Clemente-Jimenez, J.M.; Rodriguez-Vico, F. Biochemical characterization of a novel hydantoin racemase from Agrobacterium tumefaciens C58 (2004), Biochimie, 86, 77-81.
[Suzuki 2005] Suzuki, S.; Onishi, N.; Yokozeki, K. Purification and characterization of hydantoin racemase from Microbacterium liquefaciens AJ 3912 (2005), Biosci. Biotechnol. Biochem., 69, 530-536.
[Martinez-Rodriguez 2002] Martinez-Rodriguez, S.; Las Heras-Vazquez, F.J.; Clemente-Jimenez, J.M.; Mingorance-Cazorla, L.; Rodriguez-Vico, F. Complete conversion of D,L-5-monosubstituted hydantoins with a low velocity of chemical racemization into D-amino acids using whole cells of recombinant Escherichia coli (2002), Biotechnol. Prog., 18, 1201-1206.
[Watabe 1992] Watabe, K.; Ishikawa, T.; Mukohara, Y.; Nakamura, H. Purification and characterization of the hydantoin racemase of Pseudomonas sp. strain NS671 expressed in Escherichia coli (1992), J. Bacteriol., 174, 7989-7995.
[Martinez-Rodriguez 2006] Martinez-Rodriguez, S.; Andujar-Sanchez, M.; Neira, J.L.; Clemente-Jimenez, J.M.; Jara-Perez, V.; Rodriguez-Vico, F.; Las Heras-Vazquez, F.J. Site-directed mutagenesis indicates an important role of cysteines 76 and 181 in the catalysis of hydantoin racemase from Sinorhizobium meliloti (2006), Protein Sci., 15, 2729-2738.